Notch signaling pathway
Pan troglodytes pathway, WikiPathways WP912
This pathway was inferred from Homo sapiens pathway WP268(r29891)] with a 100% conversion rate.
Classified as: Notch signaling pathway

The Notch signaling pathway is an evolutionarily conserved, intercellular signaling mechanism essential for proper embryonic development in all metazoan organisms in the Animal kingdom. The Notch proteins (Notch1-Notch4 in vertebrates) are single-pass receptors that are activated by the Delta (or Delta-like) and Jagged/Serrate families of membrane-bound ligands. They are transported to the plasma membrane as cleaved, but otherwise intact polypeptides.

Steps of the pathway (the order is not curated; it follows the arrows of the diagram):
1. (MAML1, CREBBP, KAT2A, MAML3, KAT2B) -> (RBPSUHL (RBPJL), RBPJ)
2. (RBPSUHL (RBPJL), RBPJ) is linked to SKIP (INPP5K)
3. (DVL3, DVL2, DVL1_PANTR) -| (XR_024606.1 (NOTCH3), NOTCH2, NOTCH4, NOTCH1)
4. (XR_024606.1 (NOTCH3), NOTCH2, NOTCH4, NOTCH1) -> (DTX3, DTX2, DTX3L, DTX1, DTX4)
5. (XR_024606.1 (NOTCH3), NOTCH2, NOTCH4, NOTCH1) -> NICD + MAPK signaling pathway
6. NICD -> DNA
7. DNA -> (HES5, HES1)
8. DNA -> PTCRA
9. (NUMB, NUMBL) -| (XR_024606.1 (NOTCH3), NOTCH2, NOTCH4, NOTCH1)
10. (XR_020078.1 (DLL3), DLL1, DLL4) -> (XR_024606.1 (NOTCH3), NOTCH2, NOTCH4, NOTCH1) (promoted by (LFNG, RFNG, MFNG))
11. (PSEN2, APH1B, TNFA_PANTR, APH1A, NCSTN, PSEN1) -> (XR_024606.1 (NOTCH3), NOTCH2, NOTCH4, NOTCH1)
12. (JAG2, JAG1) -| (XR_024606.1 (NOTCH3), NOTCH2, NOTCH4, NOTCH1)
13. ADAM17 -> (XR_024606.1 (NOTCH3), NOTCH2, NOTCH4, NOTCH1)
14. MAPK signaling pathway -> gene expression (dashed line)

Also drawn, without a connecting line: (HDAC1, NCOR2, KCNJ5, XR_020433.1 (CTBP1), XR_021983.1 (CTBP2), HDAC2)

Gene products (46): MAML1, PSEN2, APH1B, RBPJL, DVL3, DTX3, DLL3, JAG2, HDAC1, JAG1, DTX2, NUMB, LFNG, NCOR2, TNF, PTCRA, DVL2, CREBBP, DTX3L, KAT2A, APH1A, NOTCH3, DTX1, ADAM17, NOTCH2, DLL1, RBPJ, DVL1, DLL4, NUMBL, RFNG, NCSTN, NOTCH4, NOTCH1, KCNJ5, CTBP1, INPP5K, MFNG, HES5, HES1, DTX4, PSEN1, MAML3, CTBP2, KAT2B, HDAC2

Diagram labels: Notch Intracellular Domain; g-secretase complex; co-repressor complex; Ras/Map
Notes on components:
- RBPJ: aka RBP-Jkappa aka CBF1. Serves as a co-factor for the processed notch receptor after translocation to the nucleus to activate down-stream notch transcription. PMID: 15187023. In the nucleus, NIC (processed notch) regulates transcription through association with the DNA-binding protein RBP-J (also known as CBF1, KBF2, or CSL). The primary gene targets of RBP-J include members of the hairy and enhancer of split (HES) and hairy related transcription factor (HRT) families of basic-helix-loop-helix transcriptional repressors. In the absence of NIC, RBP-J actively represses transcription by way of recruitment of a corepressor complex.8 Nuclear translocation of NIC leads to dissociation of repressor proteins from RBP-J and formation of a coactivator complex.9-13. PMID: 15194757. RBP-J is a downstream target of the Notch pathway, a conserved signal transduction pathway that is important in development and cell fate determination (43). The intracellular domain (ICD) of activated Notch is released from the membrane through proteolytic cleavage and is translocated to the nucleus, where it is directed to target promoters through interaction with RBP-J (47, 68). RBP-J is a repressor in the ground state; its interaction with Notch ICD relieves this repression and turns on target genes. Interestingly, KSHV is not the only virus that has parasitized this pathway. Several viral transcription factors, e.g., EBNA2 and EBNA3 of Epstein-Barr virus and the 13S isoform of adenovirus E1A, are known to bind and activate target genes via RBP-J interactions (1, 22, 25, 26, 29). In all cases, the viral proteins target the same (central repressive) domain of RBP-J that is targeted by Notch, although KSHV RTA is capable of interactions with an additional region of RBP-J in vitro (33). RBP-J can bind RTA and recruit it to its cognate recognition site; when this happens, the activation function of RTA can relieve RBP-J-mediated repression and upregulate expression of the targeted gene. EMSA studies reveal that both sites A and C can bind to RBP-J; sequence inspection reveals that site A is a novel functional variant of known RBP-J recognition sites.  
References:
- Weinmaster G (1997) The ins and outs of notch signaling. Mol Cell Neurosci. PMID 9245493